Kinetic measurements of one enzymatic reaction
Enterococcus faecalis: Phosphotransferases with an alcohol group as acceptor (EC 2.7.1).
  forward direction; rate law Inhibition; recombinant; pH 7.5, 22 °C; kinact 0.0002517 ± 1.167e-05 s^-1, Ki(Wortmannin) 0.00105 ± 0.0001 M, concentration(Wortmannin) 0.0001 to 0.002 M
  forward direction; rate law Michaelis-Menten; recombinant; pH 8, 36 °C; kcat 0.21 ± 0.01 s^-1, concentration(Kanamycin A) 0.0001 M, kcat/Km(ATP) 2300 M^-1 s^-1, Km(ATP) 9e-05 ± 3e-06 M
  forward direction; rate law Michaelis-Menten; recombinant; pH 8, 36 °C; Km(Kanamycin A) 6e-06 ± 1.1e-06 M, kcat 0.24 ± 0.01 s^-1, concentration(ATP) 0.001 M, kcat/Km(Kanamycin A) 4e+04 M^-1 s^-1
  forward direction; rate law Michaelis-Menten; recombinant; pH 8, 36 °C; Km(Kanamycin A) 4.7e-06 ± 5e-07 M, kcat/Km(Kanamycin A) 6.8e+04 M^-1 s^-1, kcat 0.32 ± 0.03 s^-1, concentration(ATP) 0.001 M
  forward direction; rate law Michaelis-Menten; recombinant; pH 8, 36 °C; Km(ATP) 0.000135 ± 9e-06 M, kcat 0.32 ± 0.03 s^-1, kcat/Km(ATP) 2400 M^-1 s^-1, concentration(Kanamycin A) 0.0001 M
  forward direction; rate law Michaelis-Menten; recombinant; pH 8, 36 °C; concentration(Kanamycin A) 0.0001 M, kcat/Km(ATP) 2700 M^-1 s^-1, kcat 0.17 ± 0.02 s^-1, Km(ATP) 6.4e-05 ± 9e-06 M
  forward direction; rate law Michaelis-Menten; recombinant; pH 8, 36 °C; kcat 0.41 ± 0.02 s^-1, concentration(ATP) 0.001 M, kcat/Km(Kanamycin A) 5.8e+04 M^-1 s^-1, Km(Kanamycin A) 7e-06 ± 9e-07 M
Enterococcus faecalis: Phosphotransferases with an alcohol group as acceptor (EC 2.7.1), aacA-aphD (P0A0C2). Source: Prodigious substrate specificity of AAC(6')-APH(2''), an aminoglycoside antibiotic resistance determinant in enterococci and staphylococci (PMID 10021417).
  forward direction; rate law Michaelis-Menten; recombinant; pH 8; kcat 0.41 ± 0.02 s^-1, concentration(unknown compound) 0.02 mg/ml, Km(Kanamycin A) 7e-06 ± 9e-07 M, concentration(ATP) 0.001 M, kcat/Km(Kanamycin A) 5.84e+04 M^-1 s^-1
  forward direction; rate law Michaelis-Menten; recombinant; pH 8; kcat 0.17 ± 0.02 s^-1, Km(ATP) 2.41e-05 ± 6.1e-06 M, kcat/Km(ATP) 7100 M^-1 s^-1, concentration(unknown compound) 0.02 mg/ml, concentration(Kanamycin A) 0.0001 M

Reaction: ATP + Kanamycin A <-> ADP + Kanamycin A phosphate (SABIO-RK)
MetaNetX Reaction: MNXR130350